MNXR182694: ALCOHOL-DEHYDROGENASE-NADP+-RXN.c.cornexp.CPD-8693_NADP_NADPH_PHYTOL

Reaction: phytol (MNXM2712) + NADP(+) (MNXM5) = abieta-7,13-dien-18-al (MNXM490943) + NADPH (MNXM738702)
Not balanced or not checked.
Compounds:
- phytol (MNXM2712; chebi:17327), C20H40O, charge 0, SMILES C/C(=C\CO)CCC[C@H](C)CCC[C@H](C)CCCC(C)C
- NADP(+) (MNXM5; chebi:58349), C21H25N7O17P3, charge -3, SMILES NC(=O)C1=CC=C[N+]([C@@H]2O[C@H](COP(=O)([O-])OP(=O)([O-])OC[C@H]3O[C@@H](N4C=NC5=C4N=CN=C5N)[C@H](OP(=O)([O-])[O-])[C@@H]3O)[C@@H](O)[C@H]2O)=C1
- abieta-7,13-dien-18-al (MNXM490943; chebi:29509), C20H30O, charge 0, SMILES CC(C)C1=CC2=CC[C@@H]3[C@](C)(CCC[C@@]3(C)C=O)[C@H]2CC1
- NADPH (MNXM738702; chebi:57783), C21H26N7O17P3, charge -4, SMILES NC(=O)C1=CN([C@@H]2O[C@H](COP(=O)([O-])OP(=O)([O-])OC[C@H]3O[C@@H](N4C=NC5=C4N=CN=C5N)[C@H](OP(=O)([O-])[O-])[C@@H]3O)[C@@H](O)[C@H]2O)C=CC1
EC numbers: 1.1.1.71 (alcohol dehydrogenase [NAD(P)(+)])

The same reaction in each source database:
- ModelSEED rxn39029 (ALCOHOL-DEHYDROGENASE-NADP+-RXN.c.cornexp.CPD-8693_NADP_NADPH_PHYTOL): NADP + Phytol = NADPH + 9 H+ + Abietal
